Raloxifene Hydrochloride
Rattus norvegicus, Comparative Toxicogenomics Database, MeSH D020849

Raloxifene Hydrochloride affects the expression of mRNA:
- Adcy2, Adcyap1, Ak3, Akr7a2, Alas2, Ank3, Arl1, Atp1a1, C1qb, Ca4, Cd3g, Cd52, Cd74, Cd8a, Cdh2, Cdh6, Cdk5rap3, Col11a1, Col5a1, Col5a2, Cox8b, Cpe, Crybb2, Ctsb, Cyp27a1, Cyp2a1, Ddx50, Dusp6, Eci1, Egln3, Fgf9, Fis1, Fkbp3, Foxe1, Gabarap, Gabrg1, Gas6, Ghrh, Ghrhr, Glul, Gnb1, Grina, Hal, Hba-a1, Hbg1, Hmgb1, Hmox1, Hoxa1, Hsd17b4, Hspd1, Htr5a, Idh2, Irf7, Kcnh5, Lox, Ly6i, Macroh2a1, Mapk14, Mcpt1, Mcpt4, Mmp2, Muc1, Myl9, Nectin1, Nme6, Nxf1, Or10al6, Or1f45, Papola, Pcolce, Pdyn, Pex5, Phlpp1, Pias3, Pigr, Plpp1, Ppp1r15a, Prdx2, Psap, Psme1, Ptgfrn, Ptgis, Rara, RT1-Bb, Scd2, Scn4a, Serpine2, Serpinh1, Slc18a2, Slc19a1, Slc6a4, Slc7a4, Slit1, Snca, Snn, Sparc, Spn, Srpk2, Srsf3, Sult5a1, Tcp1, Timp1, Tnni3, Tpm1, Ubb, Ybx3 (PMID 16079270)
- Esr1, Esr2, Igf1 (PMID 19350480)

Raloxifene Hydrochloride results in increased expression of mRNA:
- Aatk, Adh1c, Aebp1, Bgn, Cabin1, Cfd, Dbp, Entpd2, Fis1, Gfra2, Gpc3, Igf2, Igfbp6, Kcne1, Nbl1, Pcolce, Rasa1, Slc25a10, Sod3, Sqstm1, Thy1, Wfdc1 (PMID 15576828)
- Slc1a2, Slc1a3 (PMID 24782323)
- Apex1 (PMID 16120186)
- Cav1 (PMID 17091190)
- Dmbt1 (PMID 15564322)
- Nos3 (PMID 11779577)

Raloxifene Hydrochloride results in decreased expression of mRNA:
- Cap2, Cd200, Klf6, Rnf130 (PMID 15576828)
- Rhoa, Rock1, Rock2 (PMID 20970835)
- Adra1a (PMID 20201831)
- Kcnd3 (PMID 25231973)
- Kiss1 (PMID 27395752)

Raloxifene Hydrochloride results in increased expression of protein:
- Slc1a2, Slc1a3 (PMID 24782323)
- Cav1 (PMID 17091190)
- Dmbt1 (PMID 15564322)
- Hspa1a (PMID 15860553)
- Pgr (PMID 16837883)
- Slc6a3 (PMID 16451217)

Raloxifene Hydrochloride results in increased phosphorylation of protein:
- Creb1, Egfr, Mapk1, Mapk3 (PMID 24782323)
- Akt1 (PMID 15590986)

Raloxifene Hydrochloride results in decreased expression of protein:
- Ar, Pcna (PMID 15731164)

Raloxifene Hydrochloride metabolite binds to protein:
- Esr1 (PMID 16790557)

Raloxifene Hydrochloride results in increased activity of protein:
- Gper1 (PMID 24782323)

Raloxifene Hydrochloride results in decreased activity of protein:
- Kcnd3 (PMID 25231973)

Raloxifene Hydrochloride results in decreased secretion of protein:
- Lhb (PMID 27395752)

Interactions in context:
- Raloxifene Hydrochloride inhibits the reaction [Decitabine results in decreased expression of ACAN mRNA] (PMID 23385821)
- Raloxifene Hydrochloride inhibits the reaction [Decitabine results in increased expression of ALPL mRNA] (PMID 23385821)
- [Raloxifene Hydrochloride co-treated with Kainic Acid] results in increased expression of APEX1 mRNA (PMID 16120186)
- Raloxifene Hydrochloride inhibits the reaction [Decitabine results in increased activity of CASP3 protein] (PMID 23385821)
- Fulvestrant inhibits the reaction [Raloxifene Hydrochloride results in increased expression of CAV1 mRNA] (PMID 17091190)
- Fulvestrant inhibits the reaction [Raloxifene Hydrochloride results in increased expression of CAV1 protein] (PMID 17091190)
- Raloxifene Hydrochloride inhibits the reaction [lipopolysaccharide, E. coli O26-B6 results in increased expression of CCL2 mRNA] (PMID 25305410)
- Raloxifene Hydrochloride affects the reaction [Azoxymethane affects the expression of CCND1 mRNA] (PMID 24080207)
- Raloxifene Hydrochloride affects the reaction [Azoxymethane affects the expression of CCND1 protein] (PMID 24080207)
- [Raloxifene Hydrochloride co-treated with Bexarotene] affects the reaction [Azoxymethane affects the expression of CCND1 mRNA] (PMID 24080207)
- [Raloxifene Hydrochloride co-treated with Bexarotene] affects the reaction [Azoxymethane affects the expression of CCND1 protein] (PMID 24080207)
- [Raloxifene Hydrochloride co-treated with Bexarotene] affects the reaction [Azoxymethane affects the expression of CDK2 protein] (PMID 24080207)
- [Raloxifene Hydrochloride co-treated with Bexarotene] affects the reaction [Azoxymethane affects the expression of CDKN1A protein] (PMID 24080207)
- Raloxifene Hydrochloride inhibits the reaction [Estradiol results in increased activity of CKB protein] (PMID 17029789)
- Raloxifene Hydrochloride inhibits the reaction [Decitabine results in increased expression of COL10A1 mRNA] (PMID 23385821)
- Raloxifene Hydrochloride promotes the reaction [Decitabine results in decreased expression of COL2A1 mRNA] (PMID 23385821)
- [9,10-Dimethyl-1,2-benzanthracene co-treated with Raloxifene Hydrochloride] affects the expression of CSF1R protein (PMID 31332895)
- [9,10-Dimethyl-1,2-benzanthracene co-treated with Raloxifene Hydrochloride co-treated with Fluoxetine] affects the expression of CSF1R protein (PMID 31332895)
- [Raloxifene Hydrochloride co-treated with Bexarotene] affects the reaction [Azoxymethane affects the expression of CTNNB1 mRNA] (PMID 24080207)
- [Raloxifene Hydrochloride co-treated with Bexarotene] affects the reaction [Azoxymethane affects the expression of CTNNB1 protein] (PMID 24080207)
- Raloxifene Hydrochloride inhibits the reaction [lipopolysaccharide, E. coli O26-B6 results in increased expression of CXCL2 mRNA] (PMID 25305410)
- Raloxifene Hydrochloride inhibits the reaction [Tetrachlorodibenzodioxin results in increased activity of CYP1A1 protein] (PMID 18493746)
- ESR1 protein promotes the reaction [Raloxifene Hydrochloride results in increased expression of SLC1A2 mRNA] (PMID 24782323)
- ESR1 protein promotes the reaction [Raloxifene Hydrochloride results in increased expression of SLC1A3 mRNA] (PMID 24782323)
- ESR2 protein promotes the reaction [Raloxifene Hydrochloride results in increased expression of SLC1A2 mRNA] (PMID 24782323)
- ESR2 protein promotes the reaction [Raloxifene Hydrochloride results in increased expression of SLC1A3 mRNA] (PMID 24782323)
- Raloxifene Hydrochloride affects the reaction [Azoxymethane affects the expression of ESR2 mRNA] (PMID 24080207)
- Raloxifene Hydrochloride affects the reaction [Azoxymethane affects the expression of ESR2 protein] (PMID 24080207)
- [Raloxifene Hydrochloride co-treated with Bexarotene] affects the reaction [Azoxymethane affects the expression of ESR2 mRNA] (PMID 24080207)
- [Raloxifene Hydrochloride co-treated with Bexarotene] affects the reaction [Azoxymethane affects the expression of ESR2 protein] (PMID 24080207)
- [4-(6-bromo-1,3-benzodioxol-5-yl)-3a,4,5,9b-3H-cyclopenta(c)quinoline binds to and results in decreased activity of GPER1 protein] inhibits the reaction [[Raloxifene Hydrochloride results in increased activity of GPER1 protein] which results in increased expression of SLC1A2 protein] (PMID 24782323)
- [4-(6-bromo-1,3-benzodioxol-5-yl)-3a,4,5,9b-3H-cyclopenta(c)quinoline results in decreased activity of GPER1 protein] inhibits the reaction [[Raloxifene Hydrochloride results in increased activity of GPER1 protein] which results in increased expression of SLC1A3 protein] (PMID 24782323)
- [Raloxifene Hydrochloride results in increased activity of GPER1 protein] which results in increased expression of SLC1A2 protein (PMID 24782323)
- [Raloxifene Hydrochloride results in increased activity of GPER1 protein] which results in increased expression of SLC1A3 protein (PMID 24782323)
- Raloxifene Hydrochloride inhibits the reaction [estradiol 3-benzoate results in increased expression of HTR2A mRNA] (PMID 17398000)
- Raloxifene Hydrochloride inhibits the reaction [estradiol 3-benzoate results in increased expression of HTR2A protein] (PMID 17398000)
- Fulvestrant inhibits the reaction [Raloxifene Hydrochloride inhibits the reaction [lipopolysaccharide, E. coli O26-B6 results in increased expression of IL1B mRNA]] (PMID 25305410)
- Raloxifene Hydrochloride inhibits the reaction [lipopolysaccharide, E. coli O26-B6 results in increased expression of IL1B mRNA] (PMID 25305410)
- Raloxifene Hydrochloride inhibits the reaction [lipopolysaccharide, E. coli O26-B6 results in increased secretion of IL1B protein] (PMID 25305410)
- [Raloxifene Hydrochloride co-treated with Bexarotene] affects the reaction [Azoxymethane affects the expression of IL4 mRNA] (PMID 24080207)
- Raloxifene Hydrochloride inhibits the reaction [IL6 protein results in increased phosphorylation of STAT3 protein] (PMID 32828944)
- Raloxifene Hydrochloride inhibits the reaction [Lipopolysaccharides results in increased secretion of IL6 protein] (PMID 15953991)
- Raloxifene Hydrochloride promotes the reaction [Fulvestrant results in decreased activity of KCND3 protein] (PMID 25231973)
- Raloxifene Hydrochloride inhibits the reaction [estradiol 3-benzoate results in increased secretion of LHB protein] (PMID 17398000)
- Raloxifene Hydrochloride inhibits the reaction [Decitabine results in increased expression of MMP13 mRNA] (PMID 23385821)
- Raloxifene Hydrochloride inhibits the reaction [Decitabine results in increased expression of MMP3 mRNA] (PMID 23385821)
- [9,10-Dimethyl-1,2-benzanthracene co-treated with Raloxifene Hydrochloride] affects the expression of MMP9 protein (PMID 31332895)
- [9,10-Dimethyl-1,2-benzanthracene co-treated with Raloxifene Hydrochloride co-treated with Fluoxetine] affects the expression of MMP9 protein (PMID 31332895)
- Carrageenan inhibits the reaction [Raloxifene Hydrochloride results in increased activity of MPO protein] (PMID 15860553)
- Raloxifene Hydrochloride promotes the reaction [NFKB1 protein binds to SLC1A2 promoter] (PMID 24782323)
- Carrageenan inhibits the reaction [Raloxifene Hydrochloride results in increased expression of NOS2 protein] (PMID 15860553)
- Carrageenan inhibits the reaction [Raloxifene Hydrochloride results in increased expression of PTGS2 protein] (PMID 15860553)
- Raloxifene Hydrochloride promotes the reaction [RELA protein binds to SLC1A2 promoter] (PMID 24782323)
- Raloxifene Hydrochloride promotes the reaction [TERT protein binds to RELA protein] (PMID 15590986)
- 2-(2-amino-3-methoxyphenyl)-4H-1-benzopyran-4-one inhibits the reaction [Raloxifene Hydrochloride results in increased expression of SLC1A2 mRNA] (PMID 24782323)
- 2-(2-amino-3-methoxyphenyl)-4H-1-benzopyran-4-one inhibits the reaction [Raloxifene Hydrochloride results in increased expression of SLC1A2 protein] (PMID 24782323)
- N-(2-(4-bromocinnamylamino)ethyl)-5-isoquinolinesulfonamide inhibits the reaction [Raloxifene Hydrochloride results in increased expression of SLC1A2 mRNA] (PMID 24782323)
- N-(2-(4-bromocinnamylamino)ethyl)-5-isoquinolinesulfonamide inhibits the reaction [Raloxifene Hydrochloride results in increased expression of SLC1A2 protein] (PMID 24782323)
- pyrrolidine dithiocarbamic acid inhibits the reaction [Raloxifene Hydrochloride results in increased expression of SLC1A2 mRNA] (PMID 24782323)
- pyrrolidine dithiocarbamic acid inhibits the reaction [Raloxifene Hydrochloride results in increased expression of SLC1A2 protein] (PMID 24782323)
- Raloxifene Hydrochloride inhibits the reaction [manganese chloride results in decreased expression of SLC1A2 mRNA] (PMID 24782323)
- Raloxifene Hydrochloride inhibits the reaction [manganese chloride results in decreased expression of SLC1A2 protein] (PMID 24782323)
- RTKI cpd inhibits the reaction [Raloxifene Hydrochloride results in increased expression of SLC1A2 mRNA] (PMID 24782323)
- RTKI cpd inhibits the reaction [Raloxifene Hydrochloride results in increased expression of SLC1A2 protein] (PMID 24782323)
- pyrrolidine dithiocarbamic acid inhibits the reaction [Raloxifene Hydrochloride results in increased expression of SLC1A3 mRNA] (PMID 24782323)
- pyrrolidine dithiocarbamic acid inhibits the reaction [Raloxifene Hydrochloride results in increased expression of SLC1A3 protein] (PMID 24782323)
- Raloxifene Hydrochloride inhibits the reaction [manganese chloride results in decreased expression of SLC1A3 protein] (PMID 24782323)
- Raloxifene Hydrochloride inhibits the reaction [estradiol 3-benzoate results in increased expression of SLC6A4 protein] (PMID 17398000)
- 2-(4-morpholinyl)-8-phenyl-4H-1-benzopyran-4-one inhibits the reaction [Raloxifene Hydrochloride results in increased activity of TERT protein] (PMID 15590986)
- Raloxifene Hydrochloride results in increased phosphorylation of and results in increased activity of TERT protein (PMID 15590986)
- [9,10-Dimethyl-1,2-benzanthracene co-treated with Raloxifene Hydrochloride co-treated with Fluoxetine] affects the expression of TIMP1 protein (PMID 31332895)
- Fulvestrant inhibits the reaction [Raloxifene Hydrochloride inhibits the reaction [lipopolysaccharide, E. coli O26-B6 results in increased expression of TNF mRNA]] (PMID 25305410)
- Raloxifene Hydrochloride inhibits the reaction [lipopolysaccharide, E. coli O26-B6 results in increased expression of TNF mRNA] (PMID 25305410)
- Raloxifene Hydrochloride inhibits the reaction [lipopolysaccharide, E. coli O26-B6 results in increased secretion of TNF protein] (PMID 25305410)
- Raloxifene Hydrochloride inhibits the reaction [manganese chloride results in increased secretion of TNF protein] (PMID 24782323)
- [9,10-Dimethyl-1,2-benzanthracene co-treated with Raloxifene Hydrochloride co-treated with Fluoxetine] affects the expression of VEGFA protein (PMID 31332895)

Effects on cell and tissue processes:
- [9,10-Dimethyl-1,2-benzanthracene co-treated with Raloxifene Hydrochloride] affects apoptotic process, in Breast (PMID 31332895)
- [9,10-Dimethyl-1,2-benzanthracene co-treated with Raloxifene Hydrochloride co-treated with Fluoxetine] affects apoptotic process, in Breast (PMID 31332895)
- [ARNT protein results in increased susceptibility to Raloxifene Hydrochloride] which results in increased apoptotic process, in Liver, Cell Line, Tumor (PMID 24481452)
- [Raloxifene Hydrochloride co-treated with Bexarotene] affects apoptotic process, in Colon (PMID 24080207)
- Raloxifene Hydrochloride inhibits the reaction [[Decitabine results in increased apoptotic process] which results in increased activity of CASP3 protein], in Knee, Cartilage, Chondrocytes, Cells, Cultured (PMID 23385821)
- Raloxifene Hydrochloride results in decreased apoptotic process, in Aortic Valve (PMID 21335463)
- Raloxifene Hydrochloride inhibits the reaction [IL6 protein results in increased cell chemotaxis], in Muscle, Smooth, Vascular, Cells, Cultured (PMID 32828944)
- [AHR protein results in increased susceptibility to Raloxifene Hydrochloride] which results in decreased cell population proliferation, in Liver, Cell Line, Tumor (PMID 24481452)
- Bexarotene promotes the reaction [Raloxifene Hydrochloride inhibits the reaction [Azoxymethane results in increased cell population proliferation]], in Colon (PMID 24080207)
- Raloxifene Hydrochloride inhibits the reaction [Azoxymethane results in increased cell population proliferation], in Colon (PMID 24080207)
- Raloxifene Hydrochloride promotes the reaction [Bexarotene inhibits the reaction [Azoxymethane results in increased cell population proliferation]], in Colon (PMID 24080207)
- Raloxifene Hydrochloride inhibits the reaction [IL6 protein results in increased cellular metabolic process], in Muscle, Smooth, Vascular, Cells, Cultured (PMID 32828944)
- 1H-(1,2,4)oxadiazolo(4,3-a)quinoxalin-1-one affects the reaction [[Raloxifene Hydrochloride affects cGMP metabolic process] which affects the abundance of Cyclic GMP], in Aorta (PMID 28138957)
- Arginine affects the reaction [NG-Nitroarginine Methyl Ester affects the reaction [[Raloxifene Hydrochloride affects cGMP metabolic process] which affects the abundance of Cyclic GMP]], in Aorta (PMID 28138957)
- Dactinomycin affects the reaction [[Raloxifene Hydrochloride affects cGMP metabolic process] which affects the abundance of Cyclic GMP], in Aorta (PMID 28138957)
- NG-Nitroarginine Methyl Ester affects the reaction [[Raloxifene Hydrochloride affects cGMP metabolic process] which affects the abundance of Cyclic GMP], in Aorta (PMID 28138957)
- pimagedine affects the reaction [[Raloxifene Hydrochloride affects cGMP metabolic process] which affects the abundance of Cyclic GMP], in Aorta (PMID 28138957)
- Raloxifene Hydrochloride affects cGMP metabolic process, in Aorta (PMID 28138957)
- [Raloxifene Hydrochloride affects cGMP metabolic process] which affects the abundance of Cyclic GMP, in Aorta (PMID 28138957)
- Raloxifene Hydrochloride results in decreased estrous cycle, in Endocrine System, Genitalia, Female (PMID 27395752)
- Raloxifene Hydrochloride results in decreased luteinization, in Ovary (PMID 27395752)
- Raloxifene Hydrochloride results in increased MAPK cascade, in Aortic Valve (PMID 21335463)
- [1H-(1,2,4)oxadiazolo(4,3-a)quinoxalin-1-one co-treated with Raloxifene Hydrochloride] inhibits the reaction [15-Hydroxy-11 alpha,9 alpha-(epoxymethano)prosta-5,13-dienoic Acid results in increased muscle contraction], in Aorta (PMID 28138957)
- 1H-(1,2,4)oxadiazolo(4,3-a)quinoxalin-1-one inhibits the reaction [Raloxifene Hydrochloride inhibits the reaction [15-Hydroxy-11 alpha,9 alpha-(epoxymethano)prosta-5,13-dienoic Acid results in increased muscle contraction]], in Aorta (PMID 28138957)
- Arginine inhibits the reaction [NG-Nitroarginine Methyl Ester inhibits the reaction [Raloxifene Hydrochloride inhibits the reaction [15-Hydroxy-11 alpha,9 alpha-(epoxymethano)prosta-5,13-dienoic Acid results in increased muscle contraction]]], in Aorta (PMID 28138957)
- Arginine inhibits the reaction [pimagedine inhibits the reaction [Raloxifene Hydrochloride inhibits the reaction [15-Hydroxy-11 alpha,9 alpha-(epoxymethano)prosta-5,13-dienoic Acid results in increased muscle contraction]]], in Aorta (PMID 28138957)
- Cycloheximide inhibits the reaction [Raloxifene Hydrochloride inhibits the reaction [15-Hydroxy-11 alpha,9 alpha-(epoxymethano)prosta-5,13-dienoic Acid results in increased muscle contraction]], in Aorta (PMID 28138957)
- Dactinomycin inhibits the reaction [Raloxifene Hydrochloride inhibits the reaction [15-Hydroxy-11 alpha,9 alpha-(epoxymethano)prosta-5,13-dienoic Acid results in increased muscle contraction]], in Aorta (PMID 28138957)
- Fulvestrant inhibits the reaction [Raloxifene Hydrochloride inhibits the reaction [15-Hydroxy-11 alpha,9 alpha-(epoxymethano)prosta-5,13-dienoic Acid results in increased muscle contraction]], in Aorta (PMID 28138957)
- [NG-Nitroarginine Methyl Ester co-treated with Raloxifene Hydrochloride] inhibits the reaction [15-Hydroxy-11 alpha,9 alpha-(epoxymethano)prosta-5,13-dienoic Acid results in increased muscle contraction], in Aorta (PMID 28138957)
- NG-Nitroarginine Methyl Ester inhibits the reaction [Raloxifene Hydrochloride inhibits the reaction [15-Hydroxy-11 alpha,9 alpha-(epoxymethano)prosta-5,13-dienoic Acid results in increased muscle contraction]], in Aorta (PMID 28138957)
- pimagedine inhibits the reaction [Raloxifene Hydrochloride inhibits the reaction [15-Hydroxy-11 alpha,9 alpha-(epoxymethano)prosta-5,13-dienoic Acid results in increased muscle contraction]], in Aorta (PMID 28138957)
- pyrrolidine dithiocarbamic acid inhibits the reaction [Raloxifene Hydrochloride inhibits the reaction [15-Hydroxy-11 alpha,9 alpha-(epoxymethano)prosta-5,13-dienoic Acid results in increased muscle contraction]], in Aorta (PMID 28138957)
- Raloxifene Hydrochloride inhibits the reaction [15-Hydroxy-11 alpha,9 alpha-(epoxymethano)prosta-5,13-dienoic Acid results in increased muscle contraction], in Aorta (PMID 28138957)
- Raloxifene Hydrochloride inhibits the reaction [Calcium Chloride results in increased muscle contraction], in Aorta (PMID 28138957)
- Raloxifene Hydrochloride inhibits the reaction [Potassium results in increased muscle contraction], in Aorta (PMID 28138957)
- Raloxifene Hydrochloride results in increased ovarian follicle atresia, in Ovary (PMID 27395752)
- Raloxifene Hydrochloride inhibits the reaction [manganese chloride results in increased positive regulation of cell death], in Astrocytes, Cells, Cultured (PMID 24782323)
- Raloxifene Hydrochloride results in increased positive regulation of epidermal growth factor receptor signaling pathway, in Astrocytes, Cells, Cultured (PMID 24782323)
- Raloxifene Hydrochloride results in increased positive regulation of ERK1 and ERK2 cascade, in Astrocytes, Cells, Cultured (PMID 24782323)
- ESR1 protein promotes the reaction [Raloxifene Hydrochloride results in increased positive regulation of L-glutamate import across plasma membrane], in Astrocytes, Cells, Cultured (PMID 24782323)
- ESR2 protein promotes the reaction [Raloxifene Hydrochloride results in increased positive regulation of L-glutamate import across plasma membrane], in Astrocytes, Cells, Cultured (PMID 24782323)
- Raloxifene Hydrochloride inhibits the reaction [manganese chloride results in decreased positive regulation of L-glutamate import across plasma membrane], in Astrocytes, Cells, Cultured (PMID 24782323)
- Raloxifene Hydrochloride results in increased positive regulation of L-glutamate import across plasma membrane, in Astrocytes, Cells, Cultured (PMID 24782323)
- Raloxifene Hydrochloride inhibits the reaction [Ethinyl Estradiol results in increased positive regulation of organ growth], in Uterus (PMID 27395752)
- Raloxifene Hydrochloride results in decreased positive regulation of organ growth, in Ovary (PMID 27395752)
- Raloxifene Hydrochloride results in increased positive regulation of protein kinase B signaling, in Astrocytes, Cells, Cultured (PMID 24782323)
- G36 compound inhibits the reaction [Raloxifene Hydrochloride results in increased sensory perception of pain], in Muscles (PMID 25280432)
- GPER1 protein affects the reaction [Raloxifene Hydrochloride results in increased sensory perception of pain], in Muscles (PMID 25280432)
- Raloxifene Hydrochloride results in increased sensory perception of pain, in Muscles (PMID 25280432)
- Raloxifene Hydrochloride results in decreased uterine gland development, in Uterus (PMID 27395752)
- Raloxifene Hydrochloride inhibits the reaction [IL6 protein results in increased wound healing, spreading of cells], in Muscle, Smooth, Vascular, Cells, Cultured (PMID 32828944)
